Antimony potassium tartrate
KEGG compound C11340

Properties
Formula: C8H4O12Sb2. 2K. 3H2O
Exact mass: 665.7370
Mol weight: 667.87

Comment
Same as: D02959

Cross-references
CAS: 28300-74-5
PubChem: 13515
ChEBI: 2761
NIKKAJI: J365.136C
